MNXR160425: Formation of 1-Stearoylglycerophosphocholine by Phospholipase A2

Reaction: phosphatidylcholine(1+) (MNXM726687) + H2O (WATER) = 1-octadecanoyl-sn-glycero-3-phosphocholine (MNXM734086) + R total 2 position (MNXM739609)
Not balanced or not checked.
Compounds:
- phosphatidylcholine(1+) (MNXM726687; chebi:49183), C10H19NO8P*2, charge 1, SMILES [*]C(=O)OCC(COP(=O)(O)OCC[N+](C)(C)C)OC([*])=O
- H2O (WATER; mnx:WATER), H2O, charge 0, SMILES [H]O[H]
- 1-octadecanoyl-sn-glycero-3-phosphocholine (MNXM734086; chebi:73858), C26H54NO7P, charge 0, SMILES CCCCCCCCCCCCCCCCCC(=O)OC[C@@H](O)COP(=O)([O-])OCC[N+](C)(C)C
- R total 2 position (MNXM739609; biggM:Rtotal2), CO2*, charge -1, SMILES [*]C(=O)[O-]

The same reaction in each source database:
- BiGG PCHOLSTE_HSPLA2 (Formation of 1-Stearoylglycerophosphocholine by Phospholipase A2): H+ + R total 2 position + 1-Stearoylglycerophosphocholine = H2O H2O + Phosphatidylcholine (homo sapiens)
